Histidine Metabolism in Yersinia pestis CO92
Subsystem of iPC815, a genome-scale metabolic model of Yersinia pestis CO92. It holds 10 reactions and 9 genes.

- ATP + Alpha-D-Ribose 5-phosphate ⇌ AMP + H+ + 5-Phospho-alpha-D-ribose 1-diphosphate in the cytosol. Phosphoribosylpyrophosphate synthetase (EC 2.7.6.1), encoded by prs [YPO2013].
- ATP + 5-Phospho-alpha-D-ribose 1-diphosphate → Diphosphate + 1-(5-Phosphoribosyl)-ATP in the cytosol. ATP phosphoribosyltransferase (EC 2.4.2.17), encoded by hisG [YPO1549].
- H2O + 1-(5-Phosphoribosyl)-ATP → H+ + Diphosphate + 1-(5-Phosphoribosyl)-AMP in the cytosol. Phosphoribosyl-ATP pyrophosphatase (EC 3.6.1.31), encoded by hisIE [YPO1542].
- H2O + 1-(5-Phosphoribosyl)-AMP → 1-(5-Phosphoribosyl)-5-[(5-phosphoribosylamino)methylideneamino]imidazole-4-carboxamide in the cytosol. Phosphoribosyl-AMP cyclohydrolase (EC 3.5.4.19), encoded by hisIE [YPO1542].
- 1-(5-Phosphoribosyl)-5-[(5-phosphoribosylamino)methylideneamino]imidazole-4-carboxamide ⇌ 5-[(5-phospho-1-deoxyribulos-1-ylamino)methylideneamino]-1-(5-phosphoribosyl)imidazole-4-carboxamide in the cytosol. 1-(5-phosphoribosyl)-5-[(5-phosphoribosylamino)methylideneamino)imidazole-4-carboxamide isomerase (EC 5.3.1.16), encoded by hisA [YPO1544].
- L-Glutamine + 5-[(5-phospho-1-deoxyribulos-1-ylamino)methylideneamino]-1-(5-phosphoribosyl)imidazole-4-carboxamide → 5-Amino-1-(5-Phospho-D-ribosyl)imidazole-4-carboxamide + D-erythro-1-(Imidazol-4-yl)glycerol 3-phosphate + L-Glutamate + H+ in the cytosol. Imidazole-glycerol-3-phosphate synthase (EC 4.1.3.-, 2.4.2.-), encoded by hisH [YPO1545] and hisF [YPO1543].
- D-erythro-1-(Imidazol-4-yl)glycerol 3-phosphate → H2O + 3-(Imidazol-4-yl)-2-oxopropyl phosphate in the cytosol. Imidazoleglycerol-phosphate dehydratase (EC 4.2.1.19), encoded by hisB [YPO1546].
- L-Glutamate + 3-(Imidazol-4-yl)-2-oxopropyl phosphate → 2-Oxoglutarate + L-Histidinol phosphate in the cytosol. Histidinol-phosphate transaminase (EC 2.6.1.9), encoded by hisC [YPO1547].
- H2O + L-Histidinol phosphate → L-Histidinol + Phosphate in the cytosol. Histidinol-phosphatase (EC 3.1.3.15), encoded by hisB [YPO1546].
- H2O + L-Histidinol + 2 NAD+ → 3 H+ + L-Histidine + 2 NADH in the cytosol. Histidinol dehydrogenase (EC 1.1.1.23), encoded by hisD [YPO1548].

Genes: hisG, hisD, hisB, hisC, hisH, hisF, hisIE, hisA, prs